Protein translocase subunit SecD (secD, b0408, UniProt P0AG90)

Organism: Escherichia coli K-12 MG1655
General function: protein transport by the Sec complex
Specific function: Part of the Sec protein translocase complex. Interacts with the SecYEG preprotein conducting channel. SecDF uses the proton motive force (PMF) to complete protein translocation after the ATP-dependent function of SecA. The large periplasmic domain is thought to have a base and head domain joined by a hinge; movement of the hinge may be coupled to both proton transport and protein export, with the head domain capturing substrate, and a conformational change preventing backward movement and driving forward movement. Expression of V.alginolyticus SecD and SecF in E.coli confers Na(+)-dependent protein export, strongly suggesting SecDF functions via cation-coupled protein translocation.

Gene Ontology
Function: integral component of membrane; intracellular; intracellular protein transmembrane transport; P-P-bond-hydrolysis-driven protein transmembrane transporter activity; plasma membrane; protein targeting; protein transport; protein transport by the Sec complex